Perturbed cholesterol and glutathione homeostasis leading to hepatotoxicity
Organism: Homo sapiens. WikiPathways WP5682.
Classified as: liver disease pathway; hepatocyte

Molecular Adverse Outcome Pathway for AOP 209, "Perturbation of cholesterol and glutathione homeostasis leading to hepatotoxicity: Integrated multi-OMICS approach for building AOP ". Key Event nodes and the relationships between them are from AOP-Wiki RDF 97191db (2026-08-01); the green pathway nodes are the molecular pathways mapped to each Key Event and approved in the molAOP Builder (snapshot 2026-08-13).

Steps of the pathway (the order is not curated; it follows the arrows of the diagram):
1. KE1284: Up Regulation, SREBF2 is linked to [Sterol regulatory element-binding proteins (SREBP) signaling]
2. KE1284: Up Regulation, SREBF2 is linked to [SREBF and miR33 in cholesterol and lipid homeostasis]
3. KE1284: Up Regulation, SREBF2 -> KE1285: Up Regulation, Unsaturated fatty acid
4. KE1285: Up Regulation, Unsaturated fatty acid is linked to [Fatty acid biosynthesis]
5. KE1285: Up Regulation, Unsaturated fatty acid is linked to [Omega-3 / omega-6 fatty acid synthesis]
6. KE1285: Up Regulation, Unsaturated fatty acid is linked to [Omega-9 fatty acid synthesis]
7. KE1285: Up Regulation, Unsaturated fatty acid -> KE1289: Perturbation of cholesterol
8. KE1289: Perturbation of cholesterol is linked to [Cholesterol biosynthesis pathway]
9. KE1289: Perturbation of cholesterol is linked to [SREBF and miR33 in cholesterol and lipid homeostasis]
10. KE1289: Perturbation of cholesterol is linked to [Cholesterol metabolism]
11. KE1289: Perturbation of cholesterol -> KE1291: Hepatotoxicity
12. KE1286: Down Regulation, GSS and GSTs gene -> KE1287: Glutathione synthesis
13. KE1286: Down Regulation, GSS and GSTs gene -> KE1290: Glutathione homeostasis
14. KE1287: Glutathione synthesis is linked to [Glutathione metabolism]
15. KE1287: Glutathione synthesis -> KE1288: Activation, 3-hydroxy-3-methylglutaryl- CoA reductase gene
16. KE1288: Activation, 3-hydroxy-3-methylglutaryl- CoA reductase gene -> KE1289: Perturbation of cholesterol
17. KE1290: Glutathione homeostasis is linked to [Glutathione metabolism]
18. KE1290: Glutathione homeostasis -> KE1291: Hepatotoxicity

Linked pathways: Fatty acid biosynthesis; Glutathione metabolism; Omega-9 fatty acid synthesis; Cholesterol metabolism; Sterol regulatory element-binding proteins (SREBP) signaling; Cholesterol biosynthesis pathway; SREBF and miR33 in cholesterol and lipid homeostasis; Omega-3 / omega-6 fatty acid synthesis
Notes on components:
- [Fatty acid biosynthesis]: molAOP Builder mapping: high confidence, causative connection; assessment relationship=causative, basis=likely, specificity=includes, coverage=keysteps; approved 2026-07-29T16:48:32.498671
- [Glutathione metabolism]: molAOP Builder mapping: high confidence, causative connection; assessment relationship=causative, basis=known, specificity=includes, coverage=complete; approved 2026-07-24T14:26:32.728605
- [Omega-9 fatty acid synthesis]: molAOP Builder mapping: high confidence, causative connection; assessment relationship=causative, basis=known, specificity=specific, coverage=keysteps; approved 2026-07-29T16:48:28.574685
- [Cholesterol metabolism]: molAOP Builder mapping: high confidence, other connection; assessment relationship=bidirectional, basis=known, specificity=specific, coverage=complete; approved 2026-07-29T16:48:17.810806
- [Sterol regulatory element-binding proteins (SREBP) signaling]: molAOP Builder mapping: high confidence, causative connection; assessment relationship=causative, basis=known, specificity=specific, coverage=complete; approved 2026-07-29T16:48:39.944638
- [Cholesterol biosynthesis pathway]: molAOP Builder mapping: high confidence, other connection; assessment relationship=bidirectional, basis=known, specificity=includes, coverage=keysteps; approved 2026-07-29T16:48:25.480093
- [SREBF and miR33 in cholesterol and lipid homeostasis]: molAOP Builder mapping: high confidence, causative connection; assessment relationship=causative, basis=known, specificity=includes, coverage=keysteps; approved 2026-07-29T16:48:34.940126
- [Glutathione metabolism]: molAOP Builder mapping: high confidence, other connection; assessment relationship=bidirectional, basis=known, specificity=specific, coverage=complete; approved 2026-07-29T16:48:15.164295
- [Omega-3 / omega-6 fatty acid synthesis]: molAOP Builder mapping: high confidence, causative connection; assessment relationship=causative, basis=known, specificity=specific, coverage=keysteps; approved 2026-07-29T16:48:30.042117
- [SREBF and miR33 in cholesterol and lipid homeostasis]: molAOP Builder mapping: medium confidence, other connection; assessment relationship=bidirectional, basis=likely, specificity=includes, coverage=minor; approved 2026-07-29T16:48:22.903700
References:
- Martens M et al. (2022) Providing Adverse Outcome Pathways from the AOP-Wiki in a Semantic Web Format to Increase Usability and Accessibility of the Content Appl In Vitro Toxicol. PMID 35388368
- Martens M et al. (2018) Introducing WikiPathways as a Data-Source to Support Adverse Outcome Pathways for Regulatory Risk Assessment of Chemicals and Nanomaterials Front Genet. PMID 30622555